loxoribine
Mus musculus, Comparative Toxicogenomics Database, MeSH C068562

Loxoribine results in increased expression of protein:
- Il12a (PMID 15777634)

Loxoribine results in increased expression of mRNA:
- Il2ra (PMID 8376766)

Interactions in context:
- loxoribine results in increased expression of [IL12A protein binds to IL12B protein] (PMID 15777634)
- U 0126 promotes the reaction [loxoribine results in increased expression of IL12A protein] (PMID 15777634)
- U 0126 promotes the reaction [loxoribine results in increased expression of [IL12A protein binds to IL12B protein]] (PMID 15777634)
